Organism: Homo sapiens
Source: DIANA-TarBase

Experimentally supported targets (47):
- PAF1 (PAF1 component of Paf1/RNA polymerase II complex)
- PRUNE2 (prune homolog 2 with BCH domain)
- HERC1 (HECT and RLD domain containing E3 ubiquitin protein ligase family member 1)
- PSMA1 (proteasome 20S subunit alpha 1)
- CREM (cAMP responsive element modulator)
- NUCB1 (nucleobindin 1)
- PPT1 (palmitoyl-protein thioesterase 1)
- PRELID3B (PRELI domain containing 3B)
- ZSCAN9 (zinc finger and SCAN domain containing 9)
- PCLO (piccolo presynaptic cytomatrix protein)
- TMBIM6 (transmembrane BAX inhibitor motif containing 6)
- EIF2AK4 (eukaryotic translation initiation factor 2 alpha kinase 4)
- RPL8 (ribosomal protein L8)
- FAT1 (FAT atypical cadherin 1)
- SLC38A2 (solute carrier family 38 member 2)
- SLC35C1 (solute carrier family 35 member C1)
- MFAP3L (microfibril associated protein 3 like)
- JMJD6 (jumonji domain containing 6, arginine demethylase and lysine hydroxylase)
- ST3GAL1 (ST3 beta-galactoside alpha-2,3-sialyltransferase 1)
- WDR1 (WD repeat domain 1)
- C7 (complement C7)
- YIF1B (Yip1 interacting factor homolog B, membrane trafficking protein)
- LATS1 (large tumor suppressor kinase 1)
- PCSK2 (proprotein convertase subtilisin/kexin type 2)
- METTL3 (methyltransferase 3, N6-adenosine-methyltransferase complex catalytic subunit)
- PTPN3 (protein tyrosine phosphatase non-receptor type 3)
- TOR1AIP2 (torsin 1A interacting protein 2)
- REL (REL proto-oncogene, NF-kB subunit)
- ZC3H4 (zinc finger CCCH-type containing 4)
- HSPB8 (heat shock protein family B (small) member 8)
- RAB7A (RAB7A, member RAS oncogene family)
- LIPG (lipase G, endothelial type)
- MINDY4 (MINDY lysine 48 deubiquitinase 4)
- MAPKAPK2 (MAPK activated protein kinase 2)
- ADA2 (adenosine deaminase 2)
- DDX24 (DEAD-box helicase 24)
- LPGAT1 (lysophosphatidylglycerol acyltransferase 1)
- ZSWIM6 (zinc finger SWIM-type containing 6)
- FADS1 (fatty acid desaturase 1)
- ENDOD1 (endonuclease domain containing 1)
- IQCB1 (IQ motif containing B1)
- MCL1 (MCL1 apoptosis regulator, BCL2 family member)
- BTG2 (BTG anti-proliferation factor 2)
- PAK2 (p21 (RAC1) activated kinase 2)
- RTF1 (RTF1 homolog, Paf1/RNA polymerase II complex component)
- ORAI2 (ORAI calcium release-activated calcium modulator 2)
- PTPRK (protein tyrosine phosphatase receptor type K)

microRNA: hsa-miR-218-1-3p
